Pathway: CTP biosynthesis via de novo pathway
Organism: Desulfovibrio desulfuricans (strain ATCC 27774 / DSM 6949 / MB)

Class: Pyrimidine metabolism

Sub-pathway: CTP from UDP
Step 2 of 2: CTP synthase, gene pyrG (Ddes_0975), UniProt B8IZF5, EC 6.3.4.2
  UTP + L-glutamine + ATP + H2O = CTP + L-glutamate + ADP + phosphate + 2 H(+) [RHEA:26426]
  L-glutamine + H2O = L-glutamate + NH4(+) [RHEA:15889]
  UTP + NH4(+) + ATP = CTP + ADP + phosphate + 2 H(+) [RHEA:16597]
  Regulation: Allosterically activated by GTP, when glutamine is the substrate; GTP has no effect on the reaction when ammonia is the substrate. The allosteric effector GTP functions by stabilizing the protein conformation that binds the tetrahedral intermediate(s) formed during glutamine hydrolysis. Inhibited by the product CTP, via allosteric rather than competitive inhibition.
  Evidence for the pathway: by sequence model
